Organism: Homo sapiens
EC: 2.3.1.4
Copies in the complex: 2

## Reactions catalysed
Acetyl-CoA + Glucosamine 6-phosphate => N-Acetyl-D-Glucosamine 6-Phosphate + Coenzyme A

Enzyme or complex: Glucosamine 6-phosphate N-acetyltransferase (GNPNAT1, UniProt Q96EK6)